MNXR165659: proline--tRNA ligase

Reaction: tRNA(Pro) + L-proline + ATP = diphosphate + AMP + L-Prolyl-tRNA(Pro)
Not balanced or not checked.
Compounds:
- tRNA(Pro) (MNXM1091292; rheaG:9702)
- L-proline (MNXM114; chebi:60039), C5H9NO2, charge 0, SMILES O=C([O-])[C@@H]1CCC[NH2+]1
- ATP (MNXM3; chebi:30616), C10H12N5O13P3, charge -4, SMILES NC1=NC=NC2=C1N=CN2[C@@H]1O[C@H](COP(=O)([O-])OP(=O)([O-])OP(=O)([O-])[O-])[C@@H](O)[C@H]1O
- diphosphate (MNXM11; chebi:33019), HO7P2, charge -3, SMILES [H]OP(=O)([O-])OP(=O)([O-])[O-]
- AMP (MNXM728294; chebi:456215), C10H12N5O7P, charge -2, SMILES NC1=NC=NC2=C1N=CN2[C@@H]1O[C@H](COP(=O)([O-])[O-])[C@@H](O)[C@H]1O
- L-Prolyl-tRNA(Pro) (MNXM732982; biggM:protrna), C15H20N6O4*, charge 1, SMILES [*]CC1OC(N2C=NC3=C2N=CN=C3N)C(OC(=O)C2CCC[NH2+]2)C1O
EC numbers: 6.1.1.15 (proline--tRNA ligase)

The same reaction in each source database:
- Rhea 14305: tRNA(Pro) + L-proline + ATP = L-prolyl-tRNA(Pro) + AMP + diphosphate
